One subsystem of Koduru2022 - Lactobacillus casei LC5 (BioModels MODEL2210190003), a genome-scale metabolic model of Lacticaseibacillus casei: 22 reactions and 30 genes.

1. alcohol dehydrogenase (ethanol: NAD), EC 1.1.1.1
   Ethanol + NAD+ <-> Acetaldehyde + H+ + NADH  (cytosol)
   Genes: COBRAProtein40 [BGL52_RS03570]

2. acetaldehyde dehydrogenase (acetylating), EC 1.2.1.10
   Acetaldehyde + CoA + NAD+ <-> Acetyl-CoA + H+ + NADH  (cytosol)
   Genes: COBRAProtein40 [BGL52_RS03570]

3. pyruvate dehydrogenase (dihydrolipoamide) reversible, EC 2.3.1.12
   S-Acetyldihydrolipoamide + CoA <-> Acetyl-CoA + Dihydrolipoamide  (cytosol)
   Genes: COBRAProtein54 [BGL52_RS06885]

4. Formate C-acetyltransferase, EC 2.3.1.54
   CoA + Pyruvate <-> Acetyl-CoA + Formate  (cytosol)
   Genes: COBRAProtein404 [BGL52_RS07385] and COBRAProtein403 [BGL52_RS07380]

5. phosphotransacetylase, EC 2.3.1.8
   Acetyl-CoA + Phosphate <-> Acetyl phosphate + CoA  (cytosol)
   Genes: COBRAProtein459 [BGL52_RS05010]

6. acylphosphatase, EC 3.6.1.7
   Acetyl phosphate + H2O -> Acetate + H+ + Phosphate  (cytosol)
   Genes: COBRAProtein61 [BGL52_RS08660]

7. acetate CoA ligase, EC 6.2.1.1
   Acetate + ATP + CoA -> Acetyl-CoA + AMP + Diphosphate  (cytosol)
   Genes: COBRAProtein532 [BGL52_RS12375]

8. Pyruvate dehydrogenase (dihydrolipoamide dehydrogenase) reversible, EC 1.8.1.4
   Dihydrolipoamide + NAD+ <-> H+ + Lipoamide + NADH  (cytosol)
   Genes: COBRAProtein55 [BGL52_RS06890]

9. pyruvate dehydrogenase (acetyl-transferring), EC 1.2.4.1
   H+ + Lipoamide + Pyruvate -> S-Acetyldihydrolipoamide + CO2  (cytosol)
   Genes: COBRAProtein53 [BGL52_RS06880] and COBRAProtein52 [BGL52_RS06875]

10. aldehyde dehydrogenase (acetaldehyde, NAD), EC 1.2.1.3
   Acetaldehyde + H2O + NAD+ -> Acetate + 2 H+ + NADH  (cytosol)
   Genes: COBRAProtein491 [BGL52_RS11415]

11. D-lactate dehydrogenase, EC 1.1.1.28
   D-Lactate + NAD+ <-> H+ + NADH + Pyruvate  (cytosol)
   Genes: COBRAProtein334 [BGL52_RS00740]

12. L-lactate dehydrogenase, EC 1.1.1.27
   L-Lactate + NAD+ <-> H+ + NADH + Pyruvate  (cytosol)
   Genes: COBRAProtein338 [BGL52_RS13020] or COBRAProtein337 [BGL52_RS10850] or COBRAProtein336 [BGL52_RS06895] or COBRAProtein335 [BGL52_RS02740]

13. pyruvate carboxylase, EC 6.4.1.1
   ATP + Bicarbonate + Pyruvate -> ADP + H+ + Oxaloacetate + Phosphate  (cytosol)
   Genes: COBRAProtein399 [BGL52_RS06920]

14. oxaloacetate decarboxylase, EC 4.1.1.3
   H+ + Oxaloacetate -> CO2 + Pyruvate  (cytosol)
   Genes: COBRAProtein392 [BGL52_RS09635] and COBRAProtein344 [BGL52_RS03400] and COBRAProtein391 [BGL52_RS09605]

15. phosphoenolpyruvate synthase, EC 2.7.9.2
   ATP + H2O + Pyruvate -> AMP + 2 H+ + Phosphoenolpyruvate + Phosphate  (cytosol)
   Genes: COBRAProtein439 [BGL52_RS07890]

16. pyruvate, phosphate dikinase, EC 2.7.9.1
   ATP + Phosphate + Pyruvate <-> AMP + H+ + Phosphoenolpyruvate + Diphosphate  (cytosol)
   Genes: COBRAProtein617 [BGL52_RS11890]

17. pyruvate oxidase, EC 1.2.3.3
   H+ + O2 + Phosphate + Pyruvate -> Acetyl phosphate + CO2 + Hydrogen peroxide  (cytosol)
   Genes: COBRAProtein472 [BGL52_RS10770] or COBRAProtein471 [BGL52_RS09225] or COBRAProtein470 [BGL52_RS02415] or COBRAProtein469 [BGL52_RS01895]

18. pyruvate dehydrogenase, EC 1.2.1, 1.2.1.51, 1.2.4.1
   CoA + NAD+ + Pyruvate -> Acetyl-CoA + CO2 + NADH  (cytosol)
   Genes: COBRAProtein53 [BGL52_RS06880] and COBRAProtein52 [BGL52_RS06875] and COBRAProtein54 [BGL52_RS06885] and COBRAProtein55 [BGL52_RS06890]

19. phosphoenolpyruvate carboxykinase, EC 4.1.1.49
   ATP + Oxaloacetate -> ADP + CO2 + Phosphoenolpyruvate  (cytosol)
   Genes: COBRAProtein435 [BGL52_RS09430]

20. D-lactate oxidase, EC 1.13.12.4
   D-Lactate + O2 -> Hydrogen peroxide + Pyruvate  (cytosol)
   Genes: COBRAProtein340 [BGL52_RS11805]

21. L-lactate oxidase, EC 1.13.12.4
   L-Lactate + O2 -> Hydrogen peroxide + Pyruvate  (cytosol)
   Genes: COBRAProtein539 [BGL52_RS03290] or COBRAProtein540 [BGL52_RS11925]

22. malic enzyme (NADP), EC 1.1.1.40
   L-Malate + NADP+ -> CO2 + NADPH + Pyruvate  (cytosol)
   Genes: COBRAProtein344 [BGL52_RS03400]

Genes: COBRAProtein40, COBRAProtein61, COBRAProtein334, COBRAProtein338, COBRAProtein337, COBRAProtein336, COBRAProtein335, COBRAProtein340, COBRAProtein392, COBRAProtein344, COBRAProtein391, COBRAProtein399, COBRAProtein53, COBRAProtein52, COBRAProtein54, COBRAProtein55, COBRAProtein404, COBRAProtein403, COBRAProtein435, COBRAProtein439, COBRAProtein459, COBRAProtein472, COBRAProtein471, COBRAProtein470, COBRAProtein469, COBRAProtein539, COBRAProtein540, COBRAProtein532, COBRAProtein491, COBRAProtein617

Subsystem: Pyruvate metabolism